Pathway figure: HER/HER2-PI3K-Akt-NFKB-elicited pathway in prostate cancer cells
Paper: Secretory phospholipase A2-IIa is involved in prostate cancer progression and may potentially serve as a biomarker for prostate cancer. Zhongyun Dong, et al. Carcinogenesis. 2010 Nov;31(11):1948-1955. PMC2981059, F6
Text mining of the figure suggests these Homo sapiens genes: EGF, AR, PTEN, RELA

Caption: The HER/HER2-PI3K-Akt-NF-κB-elicited pathway in prostate cancer cells. PI3K-Akt signaling cross talks with the NF-κB-mediated pathway by Akt phosphorylation and activation of IKK, an upstream kinase of NF-κB. Small molecule inhibitors Erlotinib, Gefitinib, Lapatinib, CI-1033, LY294002, Bortezomib, cFLSYR and c(2NapA)LS(2NapA)R against EGFR, HER2, PI3K, NF-κB and sPLA2 are indicated.
